Curated chemical-gene interactions, Comparative Toxicogenomics Database
Organism: Homo sapiens

The compound results in increased activity of protein:
- ABCC1 (PMID 11306701)

The compound affects the localization of protein:
- AR (PMID 28478275)

The compound results in increased expression of protein:
- CDKN1A (PMID 15993333)

The compound results in decreased activity of protein:
- CFTR (PMID 15657297)

The compound results in increased oxidation of protein mutant form:
- CRYGD (PMID 30242128)

The compound results in increased glutathionylation of protein:
- TP53 (PMID 17555331)

Interactions in context:
- ABCC1 protein results in increased export of the compound (PMID 17272743)
- the compound inhibits the reaction [Glutathione promotes the reaction [ABCC1 results in increased transport of methylarsine analog]] (PMID 21918036)
- the compound promotes the reaction [Leukotriene C4 analog binds to ABCC1 protein] (PMID 15628876)
- AGT protein modified form results in increased abundance of the compound (PMID 31957488)
- brusatol inhibits the reaction [sulforaphane inhibits the reaction [AGT protein modified form results in increased abundance of the compound]] (PMID 31957488)
- sulforaphane inhibits the reaction [AGT protein modified form results in increased abundance of the compound] (PMID 31957488)
- the compound binds to and results in increased activity of AR protein (PMID 28478275)
- [Benzo(a)pyrene co-treated with CXCL8 protein] results in increased abundance of the compound (PMID 28238931)
- the compound inhibits the reaction [Carmustine results in decreased activity of GSR protein] (PMID 19668867)
- the compound analog promotes the reaction [cobaltous chloride results in increased activity of HIF1A protein] (PMID 19374849)
- the compound analog promotes the reaction [Oxygen deficiency results in increased activity of HIF1A protein] (PMID 19374849)
- [MPO protein results in increased oxidation of Phenolsulfonphthalein] which results in increased abundance of the compound (PMID 31288001)
- NNMT protein results in increased abundance of the compound (PMID 31909875)
- SNCA protein results in decreased abundance of the compound (PMID 27424009)
- SOD2 protein results in increased abundance of the compound (PMID 15130278)
- Dithiothreitol inhibits the reaction [the compound results in increased glutathionylation of TP53 protein] (PMID 17555331)
- the compound results in increased expression of and results in increased phosphorylation of and results in increased activity of TP53 protein (PMID 15993333)

Effects on cell and tissue processes:
- [sodium arsenite affects amino acid metabolic process] which results in increased abundance of the compound, in Hep G2 Cells (PMID 38734222)
- [Cadmium Chloride results in decreased cell redox homeostasis] which results in increased abundance of the compound, in Respiratory Mucosa (PMID 30572105)
- [Tetrachloroethylene results in increased cellular response to oxidative stress] which results in increased abundance of the compound, in B-Lymphocytes (PMID 35156261)
- Deferoxamine inhibits the reaction [[Paraquat results in increased detection of oxidative stress] which results in increased abundance of the compound], in A549 Cells (PMID 37507096)
- ferrostatin-1 inhibits the reaction [[Paraquat results in increased detection of oxidative stress] which results in increased abundance of the compound], in A549 Cells (PMID 37507096)
- liproxstatin-1 inhibits the reaction [[Paraquat results in increased detection of oxidative stress] which results in increased abundance of the compound], in A549 Cells (PMID 37507096)
- NFE2L2 protein inhibits the reaction [[Paraquat results in increased detection of oxidative stress] which results in increased abundance of the compound], in A549 Cells (PMID 37507096)
- [Paraquat results in increased detection of oxidative stress] which results in increased abundance of the compound, in A549 Cells (PMID 37507096)
- the compound results in decreased detoxification of arsenic-containing substance, in Plasma (PMID 24726863)
- [10-nitro-oleic acid results in increased glutathione metabolic process] which results in increased abundance of the compound, in Mammary Glands, Human, Cell Line, Tumor (PMID 29158255)
- 1,2-Dihydroxybenzene-3,5-Disulfonic Acid Disodium Salt inhibits the reaction [[Doxorubicin results in increased glutathione metabolic process] which results in increased abundance of the compound], in Lung, Epithelial Cells, Cell Line, Tumor (PMID 26607004)
- 1,2-Dihydroxybenzene-3,5-Disulfonic Acid Disodium Salt inhibits the reaction [[Doxorubicin results in increased glutathione metabolic process] which results in increased abundance of the compound], in Hep G2 Cells (PMID 26607004)
- 1,2-Dihydroxybenzene-3,5-Disulfonic Acid Disodium Salt inhibits the reaction [[doxorubicin-transferrin conjugate results in increased glutathione metabolic process] which results in increased abundance of the compound], in Lung, Epithelial Cells, Cell Line, Tumor (PMID 26607004)
- 1,2-Dihydroxybenzene-3,5-Disulfonic Acid Disodium Salt inhibits the reaction [[doxorubicin-transferrin conjugate results in increased glutathione metabolic process] which results in increased abundance of the compound], in Hep G2 Cells (PMID 26607004)
- [2-tert-butylhydroquinone results in increased glutathione metabolic process] which results in increased abundance of the compound, in Hep G2 Cells (PMID 30244016)
- [2-vinylpyridine results in increased glutathione metabolic process] which results in decreased abundance of the compound, in Hep G2 Cells (PMID 30244016)
- Acetylcysteine inhibits the reaction [[parthenolide affects glutathione metabolic process] which results in decreased abundance of the compound], in Hep G2 Cells (PMID 36591540)
- [beta-hexachlorocyclohexane affects glutathione metabolic process] which results in increased abundance of the compound, in Hep G2 Cells (PMID 33207735)
- [beta-hexachlorocyclohexane affects glutathione metabolic process] which results in increased abundance of the compound, in Prostate, Cell Line, Tumor (PMID 33207735)
- [bioallethrin affects glutathione metabolic process] which results in increased abundance of the compound, in Erythrocytes (PMID 32097678)
- [butenolide affects glutathione metabolic process] which affects the abundance of the compound, in Hep G2 Cells (PMID 30244016)
- [Buthionine Sulfoximine results in increased glutathione metabolic process] which results in decreased abundance of the compound, in Hep G2 Cells (PMID 30244016)
- Carnosine inhibits the reaction [[cupric chloride results in increased glutathione metabolic process] which results in increased abundance of the compound], in Erythrocytes (PMID 32745495)
- carvacrol inhibits the reaction [[Diethylhexyl Phthalate affects glutathione metabolic process] which results in increased abundance of the compound], in HEK293 Cells (PMID 35521929)
- [cupric chloride results in increased glutathione metabolic process] which results in increased abundance of the compound, in Erythrocytes (PMID 32745495)
- [deoxynivalenol analog results in increased glutathione metabolic process] which results in increased abundance of the compound, in Hep G2 Cells (PMID 30244016)
- [deoxynivalenol results in increased glutathione metabolic process] which results in increased abundance of the compound, in Hep G2 Cells (PMID 30244016)
- [Diethylhexyl Phthalate affects glutathione metabolic process] which results in increased abundance of the compound, in HEK293 Cells (PMID 35521929)
- [diethyl maleate results in increased glutathione metabolic process] which results in increased abundance of the compound, in Hep G2 Cells (PMID 30261343)
- diphenyleneiodonium inhibits the reaction [[Patulin affects glutathione metabolic process] which results in increased abundance of the compound], in HEK293 Cells, Intracellular Space (PMID 33577942)
- [Doxorubicin results in increased glutathione metabolic process] which results in increased abundance of the compound, in Lung, Epithelial Cells, Cell Line, Tumor (PMID 26607004)
- [Doxorubicin results in increased glutathione metabolic process] which results in increased abundance of the compound, in Hep G2 Cells (PMID 26607004)
- [doxorubicin-transferrin conjugate results in increased glutathione metabolic process] which results in increased abundance of the compound, in Lung, Epithelial Cells, Cell Line, Tumor (PMID 26607004)
- [doxorubicin-transferrin conjugate results in increased glutathione metabolic process] which results in increased abundance of the compound, in Hep G2 Cells (PMID 26607004)
- [Dronabinol affects glutathione metabolic process] which results in decreased abundance of the compound, in Trophoblasts, Cells, Cultured (PMID 26070387)
- [ferrous sulfate affects glutathione metabolic process] which results in increased abundance of the compound, in Neural Stem Cells, Cell Line, Tumor (PMID 27424009)
- [Hydrogen Peroxide results in increased glutathione metabolic process] which results in increased abundance of the compound, in Neural Stem Cells, Cell Line, Tumor (PMID 27624276)
- [Isoniazid affects glutathione metabolic process] which results in decreased abundance of the compound, in Hep G2 Cells (PMID 40015660)
- [lipopolysaccharide, E coli O55-B5 affects glutathione metabolic process] which results in increased abundance of the compound, in Bronchi, Cell Line, Transformed (PMID 38454815)
- NFE2L2 protein affects the reaction [[Isoniazid affects glutathione metabolic process] which results in decreased abundance of the compound], in Hep G2 Cells (PMID 40015660)
- NFE2L2 protein affects the reaction [tempol inhibits the reaction [[lipopolysaccharide, E coli O55-B5 affects glutathione metabolic process] which results in increased abundance of the compound]], in Bronchi, Cell Line, Transformed (PMID 38454815)
- NFE2L2 protein inhibits the reaction [[lipopolysaccharide, E coli O55-B5 affects glutathione metabolic process] which results in increased abundance of the compound], in Bronchi, Cell Line, Transformed (PMID 38454815)
- [Nitrofurantoin affects glutathione metabolic process] which results in increased abundance of the compound, in Hep G2 Cells, Intracellular Space (PMID 34021431)
- [parthenolide affects glutathione metabolic process] which results in decreased abundance of the compound, in Hep G2 Cells (PMID 36591540)
- [Particulate Matter results in increased glutathione metabolic process] which results in increased abundance of the compound, in Neural Stem Cells, Cell Line, Tumor (PMID 27624276)
- [Patulin affects glutathione metabolic process] which results in increased abundance of the compound, in HEK293 Cells, Intracellular Space (PMID 33577942)
- [[Plasticizers co-treated with Cosmetics co-treated with Flame Retardants co-treated with perfluorooctanoic acid co-treated with Phytoestrogens] affects glutathione metabolic process] which affects the abundance of the compound, in MCF-7 Cells (PMID 33325755)
- [Potassium Dichromate results in increased glutathione metabolic process] which results in increased abundance of the compound, in Erythrocytes (PMID 29665407)
- protocatechualdehyde inhibits the reaction [[Potassium Dichromate results in increased glutathione metabolic process] which results in increased abundance of the compound], in Erythrocytes (PMID 29665407)
- [Ribavirin affects glutathione metabolic process] which results in decreased abundance of the compound, in Lung, Cell Line, Tumor (PMID 36529159)
- [shogaol affects glutathione metabolic process] which affects the abundance of the compound, in Uterus, Cell Line, Tumor (PMID 36341865)
- [Sodium Nitrite results in increased glutathione metabolic process] which results in increased abundance of the compound, in Erythrocytes (PMID 26231821)
- tempol inhibits the reaction [[lipopolysaccharide, E coli O55-B5 affects glutathione metabolic process] which results in increased abundance of the compound], in Bronchi, Cell Line, Transformed (PMID 38454815)
- Thymol inhibits the reaction [[Diethylhexyl Phthalate affects glutathione metabolic process] which results in increased abundance of the compound], in HEK293 Cells (PMID 35521929)
- [Tobacco Smoke Pollution affects glutathione metabolic process] which affects the abundance of the compound, in Lung, Epithelial Cells, Cells, Cultured, Intracellular Space (PMID 33660061)
- [[Vehicle Emissions results in increased abundance of Air Pollutants] which affects glutathione metabolic process] which results in increased abundance of the compound, in Urine (PMID 38136241)
- [[Polystyrenes results in increased abundance of Microplastics] which affects metabolic process] which results in increased abundance of the compound, in Liver, Epithelial Cells, Cell Line, Transformed (PMID 38065500)
- [the compound results in increased oxidation of CRYGD protein mutant form] which results in increased peptidyl-cysteine oxidation, in Cell-Free System (PMID 30242128)
- the compound results in increased peptidyl-cysteine oxidation, in Cell-Free System (PMID 30242128)
- [the compound results in increased oxidation of CRYGD protein mutant form] which results in increased positive regulation of protein homooligomerization, in Cell-Free System (PMID 30242128)
- the compound results in increased positive regulation of protein homooligomerization, in Cell-Free System (PMID 30242128)
- [Zoledronic Acid affects regulation of cellular metabolic process] which results in decreased abundance of the compound, in Kidney Tubules, Proximal, Epithelial Cells, Cell Line (PMID 28871336)
- the compound inhibits the reaction [selenodiglutathione results in increased selenium compound metabolic process], in MCF-7 Cells (PMID 28070112)
- the compound inhibits the reaction [[selenodiglutathione results in increased selenium compound metabolic process] which results in increased import of Selenium], in MCF-7 Cells (PMID 28070112)

Compound: Glutathione Disulfide (MeSH D019803)
